MNXR156926: Exchange of MetHisLys

Reaction: Methionyl-Histidyl-Lysine (MNXM744797) [side 1] = Methionyl-Histidyl-Lysine (MNXM744797) [side 2]
Mass and charge balanced. Transport between compartments.
Compounds:
- Methionyl-Histidyl-Lysine (MNXM744797; biggM:methislys), C17H31N6O4S, charge 1, SMILES CSCC[C@@H](N)C(=O)N[C@@H](CC1=CNC=N1)C(=O)N[C@H](CCCC[NH3+])C(=O)O

The same reaction in each source database:
- BiGG EX_methislys_e (Exchange of MetHisLys): Methionyl-Histidyl-Lysine [model boundary] = Methionyl-Histidyl-Lysine [extracellular]
